7-benzyloxyquinoline
Rattus norvegicus, Comparative Toxicogenomics Database, MeSH C065956

Interactions in context:
- acetonitrile inhibits the reaction [CYP2A2 protein results in increased metabolism of 7-benzyloxyquinoline] (PMID 19858067)
- Clotrimazole inhibits the reaction [CYP2A2 protein results in increased metabolism of 7-benzyloxyquinoline] (PMID 19858067)
- CYP2A2 protein results in increased metabolism of 7-benzyloxyquinoline (PMID 19858067)
- Dimethyl Sulfoxide inhibits the reaction [CYP2A2 protein results in increased metabolism of 7-benzyloxyquinoline] (PMID 19858067)
- Ketoconazole inhibits the reaction [CYP2A2 protein results in increased metabolism of 7-benzyloxyquinoline] (PMID 19858067)
- Clotrimazole inhibits the reaction [CYP3A2 protein results in increased metabolism of 7-benzyloxyquinoline] (PMID 19858067)
- CYP3A2 protein results in increased metabolism of 7-benzyloxyquinoline (PMID 19858067)
- Dimethyl Sulfoxide inhibits the reaction [CYP3A2 protein results in increased metabolism of 7-benzyloxyquinoline] (PMID 19858067)
- Ketoconazole inhibits the reaction [CYP3A2 protein results in increased metabolism of 7-benzyloxyquinoline] (PMID 19858067)
- Nifedipine inhibits the reaction [CYP3A2 protein results in increased metabolism of 7-benzyloxyquinoline] (PMID 19858067)
- acetonitrile inhibits the reaction [CYP3A23-3A1 protein results in increased metabolism of 7-benzyloxyquinoline] (PMID 19858067)
- Clotrimazole inhibits the reaction [CYP3A23-3A1 protein results in increased metabolism of 7-benzyloxyquinoline] (PMID 19858067)
- CYP3A23-3A1 protein results in increased metabolism of 7-benzyloxyquinoline (PMID 19858067)
- Dimethyl Sulfoxide inhibits the reaction [CYP3A23-3A1 protein results in increased metabolism of 7-benzyloxyquinoline] (PMID 19858067)
- Ketoconazole inhibits the reaction [CYP3A23-3A1 protein results in increased metabolism of 7-benzyloxyquinoline] (PMID 19858067)
